Participants:
- 5-amino-6-(D-ribitylamino)uracil: CHEBI:15934; formula C9H16N4O6, charge 0; SMILES Nc1c(NC[C@H](O)[C@H](O)[C@H](O)CO)[nH]c(=O)[nH]c1=O
- glyoxal: CHEBI:34779; formula C2H2O2, charge 0; SMILES O=CC=O
- 5-(2-oxoethylideneamino)-6-(D-ribitylamino)uracil [5-(2-oxoethylideneamino)-6-D-ribitylaminouracil]: CHEBI:78397; formula C11H16N4O7, charge 0; SMILES O=C/C=N/c1c(NC[C@H](O)[C@H](O)[C@H](O)CO)[nH]c(=O)[nH]c1=O
- H2O [water]: CHEBI:15377; formula H2O, charge 0; SMILES O
Reaction SMILES (left to right): NC1=C(NC[C@H](O)[C@H](O)[C@H](O)CO)NC(=O)NC1=O.[H]C(=O)C([H])=O>>[H]C(=O)/C=N/C1=C(NC[C@H](O)[C@H](O)[C@H](O)CO)NC(=O)NC1=O.[H]O[H]
Status: approved, chemically balanced.

Literature: PMID:24695216

These participants make up RHEA:63208: 5-amino-6-(D-ribitylamino)uracil + glyoxal = 5-(2-oxoethylideneamino)-6-(D-ribitylamino)uracil + H2O
Comment: This reaction can occur spontaneously.
